ATIC (Homo sapiens): relations recorded in KEGG
Pathway Commons derived these pairs by rule from the database's reactions. Any PMIDs belong to those reactions, and may not test the pair.

ATIC catalyses a step that follows the step catalysed by ASPA; GCAT; GGH; GLDC; GNMT.
ATIC catalyses a step that precedes the step catalysed by GARS1; GCAT; GNMT.